Reaction: 1-20:5(5Z,8Z,11Z,14Z,17Z)-2-lysophosphatidylethanolamine (MNXM1091657) + (9Z,12Z)-octadecadienoate (MNXM1108069) = Phosphatidylethanolamine(20:5(5Z,8Z,11Z,14Z,17Z)/18:2(9Z,12Z)) (MNXM1093904) + H2O (WATER)
Not balanced or not checked.
Compounds:
- 1-20:5(5Z,8Z,11Z,14Z,17Z)-2-lysophosphatidylethanolamine (MNXM1091657; biggM:1agpe205)
- (9Z,12Z)-octadecadienoate (MNXM1108069; chebi:30245), C18H31O2, charge -1, SMILES CCCCC/C=C\C/C=C\CCCCCCCC(=O)[O-]
- Phosphatidylethanolamine(20:5(5Z,8Z,11Z,14Z,17Z)/18:2(9Z,12Z)) (MNXM1093904; biggM:pe205n3182n6)
- H2O (WATER; mnx:WATER), H2O, charge 0, SMILES [H]O[H]

The same reaction in each source database:
- BiGG: H+ + Linoleic acid (all cis C18:2) n-6 + 1-20:5(5Z,8Z,11Z,14Z,17Z)-2-lysophosphatidylethanolamine = H2O H2O + Phosphatidylethanolamine(20:5(5Z,8Z,11Z,14Z,17Z)/18:2(9Z,12Z))

Names: Phospholipase A2 (20:5(5Z,8Z,11Z,14Z,17Z)/18:2(9Z,12Z)) (phosphatidylethanolamine)

Source identifiers: BiGG PLA2PE_EPA_LNA_c
MetaNetX MNXR160961
